A compound

[Properties]
Formula: C6H10O5
Exact mass: 162.0528
Mol weight: 162.1406

[Reactions]
this compound + NAD+ <=> 3-Dehydrolevoglucosan + NADH + H+ (R12713, EC 1.1.1.425)
ATP + this compound + H2O <=> ADP + D-Glucose 6-phosphate (R12746, EC 2.7.1.232)

Name of this compound: Levoglucosan
KEGG compound C22350
Also called: 1,6-Anhydro-beta-D-glucopyranose

[Cross-references]
CAS: 498-07-7
ChEBI: 30997
PDB-CCD: 4PW[PDBj]
